ER_Stress_stable (SBML model, repository COVID-19-Causal-Reasoning/CovidPathways) (part 2 of 2)

Organism: Homo sapiens

- HSPA5_rna: level 1 if path_1_sa125 = 1 and path_1_sa145 = 0; otherwise 0
   inputs: HSPA5_gene (activates), ACE2 (inhibits)
   PMID 22511781, PMID 31775868, PMID 16940539, PMID 31775868
   The protein levels of GRP78, eIF2alpha, ATF4, and CHOP were all significantly up-regulated in the skeletal muscle of the ACE2 KO mice (PMID:31775868).SARS-CoV S, E, M, and NSP6 proteins were expressed in 293FT cells. All four proteins have at least one transmembrane domain and are abundantly expressed in infected cells. It was observed that among the four, only S activated transcription from GRP94/78 promoters to approximately fivefold. A comparison with M, E, and NSP6 proteins indicates that SARS-CoV spike (S) protein sufficiently induces transcriptional activation of several UPR effectors, i
- UPR_phenotype: level 1 if path_0_sa626 = 1 or path_0_csa6 = 1 or path_0_sa336 = 1 or path_0_sa64 = 1 or path_0_csa21 = 1; otherwise 0
   inputs: XBP1_Cytoplasm (path_0_sa626) (activates), TRAF2:ERN1_complex (activates), accumulation_space_of_space_misfolded_space_protein_space_in_space_ER_phenotype (activates), ATF6_Golgi (path_0_sa64) (activates), EIF2AK3:EIF2AK3_complex (activates)
   PMID 23850759, PMID 26587781, PMID 23430059, PMID 23850759, PMID 23850759, PMID 23850759
- Ca2+space_mitochondrial_space_concentration_phenotype: level 1 if path_1_sa158 = 1 or path_1_sa147 = 1 or path_1_sa146 = 1; otherwise 0
   inputs: FIS1 (activates), VAPB (activates), RMDN3 (activates)
   PMID 21183955, PMID 9606, PMID 28132811, PMID 28132811
   Fis1 expression leads to increased mitochondrial calcium accumulation and to outer mitochondrial membrane depolarization (PMID:21183955). Transfection of VAPB or PTPIP51 both induced significant increases in mitochondrial and corresponding decreases in cytosolic Ca2+ levels in these experiments. These results complement previous studies that show that siRNA knockdown of VAPB or PTPIP51 reduce mitochondrial and increase cytosolic Ca2+ levels following IP3-receptor-mediated Ca2+ release (PMID:28132811) Transfection of VAPB or PTPIP51 both induced significant increases in mitochondrial and corres
- mitochondrial_space_fission_phenotype: level 1 if path_1_sa3 = 0; otherwise 0
   inputs: PACS2_Endoplasmic_Reticulum (inhibits)
   PMID 15692567
   PACS-2 controls the apposition of mitochondria with the ER, as depletion of PACS-2 causes BAP31-dependent mitochondria fragmentation and uncoupling from the ER. PACS-2 depletion induced mitochondria fragmentation by promoting mitochondria fission rather than by inhibiting fusion (PMID:15692567).
- TRAF2_Cytoplasm (path_0_sa118): level 1 if path_0_sa119 = 1 and path_0_csa6 = 1; otherwise 0
   inputs: TRAF2_Cytoplasm (path_0_sa119) (activates), TRAF2:ERN1_complex (activates)
   PMID 23850759
- ER_space_Stress_phenotype: level 1 if path_0_sa336 = 1; otherwise 0
   inputs: accumulation_space_of_space_misfolded_space_protein_space_in_space_ER_phenotype (activates)
   PMID 23850759
- ATF6_Endoplasmic_Reticulum: level 1 if path_0_csa1 = 1 and path_0_sa618 = 1; otherwise 0
   inputs: ATF6:HSPA5_complex (activates), Unfolded_space_protein_Endoplasmic_Reticulum (path_0_sa618) (activates)
   PMID 23850759, PMID 17090218
- DDIT3_rna: level 1 if (path_0_sa65 = 1 or path_0_sa26 = 1) and path_0_sa70 = 1 and path_0_sa104 = 1 and path_0_sa633 = 1; otherwise 0
   inputs: DDIT3_gene (activates), ATF6_Nucleus (activates), ATF4 (activates), Persistant_space_ER_space_Stress_phenotype_Cytoplasm (activates), XBP1_Cytoplasm (path_0_sa26) (activates)
   PMID 22802018, PMID 17991856, PMID 26587781
- ATF4_rna: level 1 if path_0_sa105 = 1 and path_0_csa33 = 1; otherwise 0
   inputs: ATF4_gene (activates), EIF2-P:GDP_complex (activates)
   PMID 23850759, PMID 15277680
- BCL2L11_Cytoplasm: level 1 if path_0_sa434 = 1 and path_0_sa603 = 1; otherwise 0
   inputs: BCL2L11_phosphorylated (activates), PPP2CA (activates)
   PMID 23850759, PMID 23430059
- TRIB3_rna: level 1 if path_0_sa484 = 1 and path_0_sa69 = 1; otherwise 0
   inputs: TRIB3_gene (activates), DDIT3_Cytoplasm (path_0_sa69) (activates)
   PMID 23430059, PMID 18940792
- Ca2+_ion_mitochondrion_outer_space_membrane (path_1_sa55): level 1 if (path_1_csa2 = 1 or path_1_csa2 = 1 or path_1_csa14 = 1) and path_1_sa54 = 1; otherwise 0
   inputs: Ca2+_ion_Endoplasmic_Reticulum (path_1_sa54) (activates), ITPR3:HSPA9:VDAC1_complex (activates), SIGMAR1:ITPR3_complex (activates)
   PMID 30590907, PMID 30590033
   GRP75 (=HSPA9) localizes in mitochondria-associated membranes (MAMs) and acts as a bridging molecule between the two organelles by assembling the IP3R-GRP75-VDAC complex, which is involved in the transport of Ca2+ from the endoplasmic reticulum (ER) to mitochondria (PMID:30590033).
- EIF2S1: level 1 if (path_0_sa107 = 1 or path_0_sa290 = 1) and path_0_sa87 = 1; otherwise 0
   inputs: EIF2S1_phosphorylated (activates), PPP1R15A (activates), EIF2AK1 (activates)
   PMID 23850759, PMID 12667446, PMID 12601012
- cleaved~CASP9: level 1 if path_0_sa598 = 1 and path_0_sa595 = 1; otherwise 0
   inputs: CASP9 (activates), cleaved~CASP4 (activates)
   PMID 18955970, PMID 19931333, PMID 24373849
- ERO1A_Endoplasmic_Reticulum (path_0_sa212): level 1 if path_0_sa121 = 1; otherwise 0
   inputs: ERO1A_Cytoplasm (activates)
   PMID 23850759
- autophagy_phenotype: level 1 if path_1_sa146 = 0 or path_1_sa147 = 0 or path_1_sa88 = 0 or path_1_sa97 = 0; otherwise 0
   inputs: RMDN3 (inhibits), VAPB (inhibits), ITPR3 (inhibits), mitochondrion-endoplasmic_space_reticulum_space_membrane_space_tethering_space__phenotype (inhibits)
   PMID 28132811, PMID 28132811, PMID 28132811, PMID 28132811
   VAPB or PTPIP51 (= RMDN3) overexpression inhibits basal autophagy and autophagic flux (PMID: 28132811). VAPB or PTPIP51 (= RMDN3) overexpression inhibits basal autophagy and autophagic flux (PMID: 28132811). Disruption of Ca2+ transfer from MAM-located IP3 receptors to mitochondria stimulates autophagy (PMID: 28132811). Loosening ER-mitochondria contacts via loss of VAPB or PTPIP51 induces whereas tightening contacts by overexpression of VAPB or PTPIP51 impairs basal autophagy (PMID:28132811).
- PPP1R15A: level 1 if path_0_sa108 = 1; otherwise 0
   inputs: PPP1R15A_rna (activates)
   PMID 23850759
- mitochondria_space_fragmentation_phenotype: level 1 if path_1_sa169 = 1; otherwise 0
   inputs: mitochondrial_space_fission_phenotype (activates)
   PMID 15692567
   PACS-2 controls the apposition of mitochondria with the ER, as depletion of PACS-2 causes BAP31-dependent mitochondria fragmentation and uncoupling from the ER. PACS-2 depletion induced mitochondria fragmentation by promoting mitochondria fission rather than by inhibiting fusion (PMID:15692567).
- mitochondrial_space_outer_space_membrane_space_depolarization_phenotype: level 1 if path_1_sa158 = 1; otherwise 0
   inputs: FIS1 (activates)
   PMID 21183955
   Fis1 expression leads to increased mitochondrial calcium accumulation and to outer mitochondrial membrane depolarization (PMID:21183955).
- SIGMAR1_MAM (mito-associated ER membrane): level 1 if (path_1_sa69 = 1 or path_1_sa60 = 1) and path_1_csa13 = 1; otherwise 0
   inputs: SIGMAR1:HSPA5_complex (activates), ER_space_stress_phenotype (activates), Ca2+space_ER_space_depletion_phenotype (activates)
   PMID 30590907, PMID 25704011, PMID 17981125
   Under continuous ER Ca2+ depletion, Sig-1R was triggered to dissociate from BiP to bind IP3R3 (=ITPR3) and redistribute from MAM to the entire ER network (PMID:17981125). When ER is under stress or when ER Ca2+ is depleted, SigR1 switches its interacting partner from BiP (=HSPA5=GRP78) to IP3R (=ITPR3). This process protects IP3R from degradation, resulting in restoration of Ca2+ transfer from the ER to mitochondria.(PMID:30590907)
- XBP1_rna: level 1 if (path_0_sa65 = 1 or path_0_csa6 = 1 or path_0_csa51 = 1 or path_0_csa50 = 1) and path_0_sa28 = 1; otherwise 0
   inputs: XBP1_gene (activates), ATF6_Nucleus (activates), TRAF2:ERN1_complex (activates), ERN1:BBC3_complex (activates), ERN1:BCL2L11_complex (activates)
   PMID 26587781, PMID 23430059
- accumulation_space_of_space_misfolded_space_protein_space_in_space_ER_phenotype: level 1 if path_0_sa5 = 1 or path_0_sa37 = 1; otherwise 0
   inputs: Unfolded_space_protein_Endoplasmic_Reticulum (path_0_sa5) (activates), ERAD_phenotype (activates)
   PMID 23850759, PMID 23850759
- BCL2_rna: level 1 if path_0_sa55 = 1 and path_0_sa46 = 0; otherwise 0
   inputs: BCL2_gene (activates), DDIT3_phosphorylated_Cytoplasm (path_0_sa46) (inhibits)
   PMID 30662442, PMID 23850759
- hyperoxidation_phenotype: level 1 if path_0_sa212 = 1; otherwise 0
   inputs: ERO1A_Endoplasmic_Reticulum (path_0_sa212) (activates)
   PMID 25387528, PMID 23027870
- protein_space_ubiquitination_space_and_space_destruction_phenotype: level 1 if path_0_sa15 = 1; otherwise 0
   inputs: retrograde_space_transport_space_from_space_ER_space_to_space_cytosol_phenotype (activates)
   PMID 23850759
- MAPK14_phosphorylated_Cytoplasm (path_0_sa43): level 1 if path_0_sa42 = 1 and path_0_sa39 = 1; otherwise 0
   inputs: MAPK14 (activates), MAP3K5_phosphorylated (activates)
   PMID 23850759, PMID 12215209
- ERO1A_Cytoplasm: level 1 if path_0_sa123 = 1; otherwise 0
   inputs: ERO1A_rna (activates)
   PMID 23850759
- Cell_space_survival_phenotype: level 1 if path_0_sa44 = 1; otherwise 0
   inputs: Apoptosis_phenotype_Cytoplasm (activates)
   PMID 23850759
- unfolded_space_protein_space_response_space_(UPR)_phenotype: level 1 if path_1_sa69 = 1 or path_1_sa98 = 1 or path_1_sa166 = 1; otherwise 0
   inputs: ER_space_stress_phenotype (activates), MFN2_Endoplasmic_Reticulum (activates), p20 (activates)
   PMID 22511781, PMID 22511781, PMID 15692567
   ER stress activates complex cytoplasmic and nuclear signaling pathways, collectively called the unfolded protein response (UPR). Initially, the UPR seeks to reestablish ER homoeostasis via translational attenuation to decrease ER load, transcriptional activation of chaperone genes to increase the folding capacity of the ER, and activation of the ER-associated degradation machinery to clear misfolded proteins. If ER stress is unresolved, apoptosis is triggered (PMID: 22511781). Mfn2 is a regulator of the ER stress response. It is shown that it is selectively up-regulated in response to ER stres
- EIF2AK2_Cytoplasm (path_0_sa210): level 1 if path_0_sa287 = 1 and path_0_sa288 = 1 and path_0_sa624 = 0; otherwise 0
   inputs: EIF2AK2_Cytoplasm (path_0_sa287) (activates), presence_space_of_space_dsRNA_phenotype (activates), DNAJC3_Cytoplasm (path_0_sa624) (inhibits)
   PMID 23850759, PMID 26587781, PMID 12601012
- Ca2+_ion_mitochondrion_inner_space_membrane: level 1 if path_1_sa63 = 1 and path_1_csa6 = 1; otherwise 0
   inputs: Ca2+_ion_mitochondrion_outer_space_membrane (path_1_sa63) (activates), Mitochondrial_space_calcium_space_uniporter_space_complex_complex (activates)
   PMID 24231807
   The mitochondrial calcium uniporter is a highly selective channel that moves calcium ions across mitochondrial inner membrane (PMID:24231807).
- BAX_phosphorylated: level 1 if (path_0_sa41 = 1 or path_0_sa43 = 1) and path_0_sa126 = 1; otherwise 0
   inputs: BAX_Cytoplasm (activates), MAPK8_phosphorylated (activates), MAPK14_phosphorylated_Cytoplasm (path_0_sa43) (activates)
   PMID 18191217, PMID 23430059, PMID 29450140
- retrograde_space_transport_space_from_space_ER_space_to_space_cytosol_phenotype: level 1 if path_0_sa3 = 1 or path_0_csa21 = 1; otherwise 0
   inputs: ATF6_Endoplasmic_Reticulum (activates), EIF2AK3:EIF2AK3_complex (activates)
   PMID 17991856, PMID 26587781, PMID 18360008, PMID 30773986, PMID 23850759, PMID 12847084
- MAPK8_phosphorylated: level 1 if (path_0_sa145 = 1 or path_0_sa39 = 1) and path_0_sa40 = 1; otherwise 0
   inputs: MAPK8 (activates), MAP3K4_phosphorylated (activates), MAP3K5_phosphorylated (activates)
   PMID 23850759, PMID 26587781, PMID 18191217
- Translation_space_initiation_phenotype: level 1 if path_0_csa8 = 1; otherwise 0
   inputs: Ternary_space_Complex_complex (activates)
   PMID 23850759
- BID_phosphorylated: level 1 if path_0_sa435 = 1 and path_0_sa41 = 1; otherwise 0
   inputs: BID (activates), MAPK8_phosphorylated (activates)
   PMID 23430059, PMID 11583631
- ATF6_Golgi (path_0_sa64): level 1 if path_0_sa62 = 1 and path_0_sa61 = 1; otherwise 0
   inputs: ATF6_Golgi (path_0_sa62) (activates), MBTPS2 (activates)
   PMID 23850759, PMID 17991856, PMID 26587781, PMID 18360008
- TRIB3_Cytoplasm (path_0_sa486): level 1 if path_0_sa485 = 1; otherwise 0
   inputs: TRIB3_rna (activates)
   PMID 23430059
- CDK5_Cytoplasm (path_0_sa146): level 1 if path_0_sa147 = 1 and path_0_sa58 = 1; otherwise 0
   inputs: CDK5_Cytoplasm (path_0_sa147) (activates), ER_space_Stress_phenotype (activates)
   PMID 23850759
- DNAJC3_Cytoplasm (path_0_sa515): level 1 if path_0_sa517 = 1; otherwise 0
   inputs: DNAJC3_rna (activates)
   PMID 12601012, PMID 18360008
- cleaved~CASP4: level 1 if path_0_sa594 = 1 and path_0_csa56 = 1; otherwise 0
   inputs: CASP4 (activates), CAPN1:Ca2+_complex (activates)
   PMID 18955970, PMID 19931333, PMID 24373849
- ER_space_stress_phenotype: level 1 if path_1_sa98 = 1 or path_1_sa145 = 0 or path_1_sa86 = 0; otherwise 0
   inputs: MFN2_Endoplasmic_Reticulum (activates), ACE2 (inhibits), SIGMAR1_MAM (mito-associated ER membrane) (inhibits)
   PMID 22511781, PMID 31775868, PMID 30604460, PMID 17981125
   Mfn2 is a regulator of the ER stress response. It is shown that it is selectively up-regulated in response to ER stress, whereas other mitochondrial shaping proteins are not. Furthermore, it is shown that Mfn2 is essential for an appropriate elaboration of the UPR and ER homeostasis (PMID:22511781). Activation of ACE2 can ameliorate ER stress and mitochondrial function, which slightly accompanied by reduced TG content and down-regulated the expression of skeletal muscle lipogenic proteins in the db/db mice (PMID:31775868). Activation of ACE2 can ameliorate ER stress, accompanied by decreased T
- HYOU1: level 1 if path_0_sa604 = 1; otherwise 0
   inputs: HYOU1_rna (activates)
   PMID 18360008
- cleaved~CASP3: level 1 if path_0_sa596 = 1 and path_0_sa595 = 1; otherwise 0
   inputs: CASP3 (activates), cleaved~CASP4 (activates)
   PMID 18955970, PMID 19931333, PMID 24373849
- EIF2S1_phosphorylated: level 1 if (path_0_csa21 = 1 or path_0_csa35 = 1 or path_0_sa210 = 1) and path_0_sa90 = 1 and path_0_sa515 = 0; otherwise 0
   inputs: EIF2S1 (activates), EIF2AK3:EIF2AK3_complex (activates), GCN2:ATP_complex (activates), EIF2AK2_Cytoplasm (path_0_sa210) (activates), DNAJC3_Cytoplasm (path_0_sa515) (inhibits)
   PMID 23850759, PMID 26587781, PMID 12667446, PMID 12601012, PMID 18360008
- mitochondrion-endoplasmic_space_reticulum_space_membrane_space_tethering_space__phenotype: level 1 if path_1_csa5 = 1 or path_1_csa17 = 1 or path_1_csa1 = 1 or path_1_csa4 = 1 or path_1_sa3 = 1; otherwise 0
   inputs: VAPB:RMDN3_complex (activates), MFN2:MFN2_complex (activates), FIS1:BCAP31_complex (activates), MFN1:MFN2_complex (activates), PACS2_Endoplasmic_Reticulum (activates)
   PMID 28132811, PMID 30590907, PMID 19052620, PMID 30590907, PMID 29491369, PMID 30590907
   MFN2 regulates shape of the ER and tethers it to mitochondria, by engaging in homo- and hetero-complexes comprising MFN2 at the ER and MFN2 or MFN1 on mitochondria (PMID:19052620). The ER-resident protein BAP31 (B-cell receptor-associated protein 31), the mitochondrial fission protein FIS1 (fission 1 homolog) and the phosphofurin acidic cluster sorting protein-2 (PACS-2) are MAM connectors involved in the induction of apoptosis (PMID:29491369). MFN2 regulates shape of the ER and tethers it to mitochondria, by engaging in homo- and hetero-complexes comprising MFN2 at the ER and MFN2 or MFN1 on
- AP-1_phosphorylated_phosphorylated: level 1 if (path_0_sa41 = 1 or path_0_sa629 = 1) and path_0_sa260 = 1; otherwise 0
   inputs: AP-1 (activates), MAPK8_phosphorylated (activates), DDIT3_Cytoplasm (path_0_sa629) (activates)
   PMID 23850759, PMID 26587781
- GDP_simple_molecule_Cytoplasm (path_0_sa100): level 1 if path_0_csa7 = 1 and path_0_sa102 = 1 and path_0_csa34 = 1; otherwise 0
   inputs: EIF2:GDP:Met-tRNA_complex (activates), GTP_simple_molecule_Cytoplasm (path_0_sa102) (activates), EIF2B_complex (activates)
   PMID 23850759
- Ca2+_ion_Cytoplasm: level 1 if (path_0_sa487 = 1 or path_0_sa494 = 1 or path_0_sa583 = 1) and path_0_sa163 = 1; otherwise 0
   inputs: Ca2+_ion_Endoplasmic_Reticulum (path_0_sa163) (activates), TMBIM6 (activates), RYR1 (activates), ITPR_Endoplasmic_Reticulum (path_0_sa583) (activates)
   PMID 23850759
- p20: level 1 if path_1_sa156 = 1 and path_1_sa110 = 1 and path_1_sa3 = 0; otherwise 0
   inputs: BCAP31 (activates), PACS2_Endoplasmic_Reticulum (inhibits), Apoptosis_phenotype_Endoplasmic_Reticulum (activates)
   PMID 15692567
   Depletion of PACS-2 induced cleavage of BAP31 to p20, similar to the process observed during apoptosis (PMDI:15692567).
- ATF4: level 1 if path_0_sa106 = 1; otherwise 0
   inputs: ATF4_rna (activates)
   PMID 23850759
- MAP3K5_phosphorylated: level 1 if (path_0_sa118 = 1 or path_0_csa6 = 1) and path_0_sa38 = 1; otherwise 0
   inputs: MAP3K5 (activates), TRAF2_Cytoplasm (path_0_sa118) (activates), TRAF2:ERN1_complex (activates)
   PMID 23850759
- Apoptosis_phenotype_Endoplasmic_Reticulum: level 1 if path_1_sa98 = 1 or path_1_sa69 = 1 or path_1_sa86 = 0; otherwise 0
   inputs: MFN2_Endoplasmic_Reticulum (activates), ER_space_stress_phenotype (activates), SIGMAR1_MAM (mito-associated ER membrane) (inhibits)
   PMID 19052620, PMID 22511781, PMID 17981125
   Overexpression of MFN2 induces apoptosis, perhaps by excessive ER–mitochondria tethering and Ca2+ transfer (PMID:19052620). Genetic ablation of Mfn2 in mouse embryonic fibroblasts amplified ER stress and exacerbated ER stress-induced apoptosis. If ER stress is unresolved, apoptosis is triggered (PMID:22511781). Increasing Sig-1Rs in cells counteracts ER stress response, whereas decreasing them enhances apoptosis (PMID:17981125).
- DNAJC3_rna: level 1 if path_0_sa516 = 1 and path_0_sa65 = 1; otherwise 0
   inputs: DNAJC3_gene (activates), ATF6_Nucleus (activates)
   PMID 12601012, PMID 18360008
- ATF6_Golgi (path_0_sa62): level 1 if path_0_sa57 = 1 and path_0_sa60 = 1; otherwise 0
   inputs: ATF6_Golgi (path_0_sa57) (activates), MBTPS1 (activates)
   PMID 23850759, PMID 17991856, PMID 26587781, PMID 18360008
- MFN2_Endoplasmic_Reticulum: level 1 if path_1_sa148 = 1 and path_1_sa69 = 1; otherwise 0
   inputs: MFN2_rna (activates), ER_space_stress_phenotype (activates)
   PMID 22511781
   Time course studies analyzing the expression of Mfn2 and known ER stress proteins were performed in MEFs (mouse embryonic fibroblasts) treated with TG (thapsigargin). Mfn2 up-regulation occurred in the late phase of ER stress (8 h) and was accompanied by increases in CHOP (=DDIT3), Grp94 (=HSP90B1), Grp78 (=HSPA5), GADD34 (=PPP1R15A), and p58IPK (=DNAJC3) expression. (PMID:22511781). Induction of ER stress with either thapsigargin or tunicamycin in mouse embryonic fibroblasts leads to up-regulation of Mfn2 mRNA and protein levels with no change in the expression of the mitochondrial shaping fa
- ADAM17_Cytoplasm: level 1 if path_1_csa18 = 1; otherwise 0
   inputs: PACS2-ADAM17_space_interaction_complex (activates)
   PMID 26108729
   The sorting protein PACS-2 was identified as a regulator of ADAM17 trafficking and ErbB signalling. PACS-2 regulates cell-surface availability of mature ADAM17. It was found that PACS-2 interacted with mature ADAM17, and that PACS-2/ADAM17 co-localization overlapped substantially with transferrin-positive early endosomes. PACS-2 knockdown decreases the recycling and stability of internalized ADAM17. Hence, PACS-2 sustains ADAM17 cell-surface activity by diverting ADAM17 away from degradative pathways (PMID:26108729). The metalloproteinase ADAM17 is responsible for mediating ACE2 shedding from
- ERAD_phenotype: level 1 if path_0_sa627 = 1; otherwise 0
   inputs: XBP1_Cytoplasm (path_0_sa627) (activates)
   PMID 26137585, PMID 23850759, PMID 26587781
- MFN2_rna: level 1 if path_1_sa122 = 1; otherwise 0
   inputs: MFN2_gene (activates)
   PMID 22511781
- Apoptosis_phenotype_Cytoplasm: level 1 if path_0_sa599 = 1 or path_0_sa597 = 1 or path_0_csa26 = 1 or sa257 = 1 or path_0_sa135 = 1 or path_0_sa630 = 1 or path_0_sa434 = 1 or path_0_sa127 = 1 or path_0_sa43 = 1 or path_0_sa436 = 1; otherwise 0
   inputs: cleaved~CASP9 (activates), cleaved~CASP3 (activates), CASP8:FADD:MAP1LC3A:SQSTM1:ATG5_complex (activates), TRIB3_Cytoplasm (sa257) (activates), Cell_space_survival_phenotype (activates), DDIT3_phosphorylated_Cytoplasm (path_0_sa630) (activates), BCL2L11_phosphorylated (activates), BAX_phosphorylated (activates), MAPK14_phosphorylated_Cytoplasm (path_0_sa43) (activates), BID_phosphorylated (activates)
   PMID 23850759, PMID 23850759, PMID 26587781, PMID 23430059, PMID 23850759, PMID 30662442
- mitochondrial_space_calcium_space_ion_space_transmembrane_space_transport_phenotype: level 1 if path_1_csa6 = 1; otherwise 0
   inputs: Mitochondrial_space_calcium_space_uniporter_space_complex_complex (activates)
   PMID 24231807
   The mitochondrial calcium uniporter is a highly selective channel that moves calcium ions across mitochondrial inner membrane (PMID:24231807).
- Persistant_space_ER_space_Stress_phenotype_Endoplasmic_Reticulum: level 1 if path_0_sa58 = 1; otherwise 0
   inputs: ER_space_Stress_phenotype (activates)
   PMID 17991856
- DDIT3_Cytoplasm (path_0_sa69): level 1 if path_0_sa71 = 1; otherwise 0
   inputs: DDIT3_rna (activates)
   PMID 26137585, PMID 23850759, PMID 17991856
- high_space_Ca2+space_cytosolic_space_concentration_phenotype: level 1 if path_0_sa132 = 1 or path_0_sa164 = 1; otherwise 0
   inputs: release_space_of_space_ER_space_Ca2+_phenotype (activates), Ca2+_ion_Cytoplasm (activates)
   PMID 23850759, PMID 18955970
- XBP1_Cytoplasm (path_0_sa26): level 1 if path_0_sa206 = 1; otherwise 0
   inputs: XBP1_rna (activates)
   PMID 23850759, PMID 26587781, PMID 23430059
- ATF6_Nucleus: level 1 if path_0_sa64 = 1; otherwise 0
   inputs: ATF6_Golgi (path_0_sa64) (activates)
   PMID 23850759, PMID 17991856, PMID 26587781, PMID 18360008
- endoplasmic_space_reticulum_space_calcium_space_ion_space_homeostasis_phenotype: level 1 if path_1_sa98 = 1 or path_1_sa87 = 1; otherwise 0
   inputs: MFN2_Endoplasmic_Reticulum (activates), HSPA5_Endoplasmic_Reticulum (path_1_sa87) (activates)
   PMID 22511781, PMID 9388233
   Mfn2 is a regulator of the ER stress response. It is shown that it is selectively up-regulated in response to ER stress, whereas other mitochondrial shaping proteins are not. Furthermore, it is shown that Mfn2 is essential for an appropriate elaboration of the UPR and ER homeostasis (PMID:22511781). BiP (=HSPA5=GRP78) has a dual function, in addition to its chaperone role it is a bona fide ER lumenal Ca2+ storage protein contributing, under resting cell conditions, to around 25% of the store, with a stoichiometry of 1-2 moles of calcium/mole of BiP. Thus, playing an important role in the contr
- MAP3K4_phosphorylated: level 1 if path_0_sa144 = 1 and path_0_sa146 = 1; otherwise 0
   inputs: MAP3K4 (activates), CDK5_Cytoplasm (path_0_sa146) (activates)
   PMID 23850759
- Ca2+space_cytosolic_space_concentration_phenotype: level 1 if path_1_sa147 = 0 or path_1_sa146 = 0; otherwise 0
   inputs: VAPB (inhibits), RMDN3 (inhibits)
   PMID 28132811, PMID 28132811
   Transfection of VAPB or PTPIP51 both induced significant increases in mitochondrial and corresponding decreases in cytosolic Ca2+ levels in these experiments. These results complement previous studies that show that siRNA knockdown of VAPB or PTPIP51 reduce mitochondrial and increase cytosolic Ca2+ levels following IP3-receptor-mediated Ca2+ release (PMID:28132811) Transfection of VAPB or PTPIP51 both induced significant increases in mitochondrial and corresponding decreases in cytosolic Ca2+ levels in these experiments. These results complement previous studies that show that siRNA knockdown
- HYOU1_rna: level 1 if path_0_sa605 = 1 and path_0_sa65 = 1; otherwise 0
   inputs: HYOU1_gene (activates), ATF6_Nucleus (activates)
   PMID 18360008
- BCL2L11_phosphorylated: level 1 if path_0_sa433 = 1 and path_0_sa41 = 1; otherwise 0
   inputs: BCL2L11_Cytoplasm (activates), MAPK8_phosphorylated (activates)
   PMID 23850759
- ERO1A_rna: level 1 if (path_0_sa69 = 1 or path_0_sa65 = 1) and path_0_sa122 = 1; otherwise 0
   inputs: ERO1A_gene (activates), DDIT3_Cytoplasm (path_0_sa69) (activates), ATF6_Nucleus (activates)
   PMID 23850759, PMID 25387528
- ACE2,_space_membrane-bound: level 1 if path_1_sa145 = 1 and path_1_sa171 = 1; otherwise 0
   inputs: ACE2 (activates), ADAM17_Cytoplasm (activates)
   PMID 19411314, PMID 32264791, PMID 15983030
   ADAM17 is responsible for constitutive ACE2 shedding in primary human airway epithelial cells (PMID:19411314). The metalloproteinase ADAM17 is responsible for mediating ACE2 shedding from the cell membrane-bound domain, which can be promoted by Ang II, and release of ACE2 as a soluble form in plasma impairing brain ACE2 compensatory activity and thus contributing to the development of neurogenic hypertension. ADAM17 (a disintegrin and metalloproteinase 17)-mediated proteolytic cleavage of ACE2 is upregulated by endocytosed SARS-CoV-2 spike proteins (PMID:32264791).
- viral entry into host cell_phenotype: level 1 if csa31 = 1; otherwise 0
   inputs: ACE2-SARS-CoV interaction_complex (activates)
   PMID 19411314, PMID 19411314, PMID 29887526
   ACE2 is expressed predominantly at the apical surface of human airway epithelia, facilitating SARS-CoV entry. (PMID:19411314). Soluble ACE2 was enzymatically active and partially inhibited virus entry into target cells via sACE2 competition for S protein binding(PMID:19411314). Human bronchus epithelial cells, BEAS2B, were transfected with the MERS-CoV spike and the membrane proteins evaluated. In this study GRP78 was identified as an additional binding target of the MERS-CoV spike. Further analyses indicated that GRP78 could facilitate MERS-CoV entry into permissive cells by augmenting virus
- ACE2_rna: level 1 if sa271 = 0; otherwise 0
   inputs: viral entry into host cell_phenotype (inhibits)
   PMID 14647384, PMID 19411314
   ACE2 is a functional receptor for SARS-CoV. Consistent with the basal replication observed in both infection assays, minor expression of ACE2 on 293T cells was subsequently detected by an anti-ACE2 antibody (PMID:14647384). Additional data indicate that SARS-CoV S protein or SARS virus infection directly downregulates pulmonary ACE2 expression (PMID:19411314).
- viral RNA genome replication_phenotype: level 1 if path_1_sa145 = 1; otherwise 0
   inputs: ACE2 (activates)
   PMID 14647384
   ACE2-transfected 293T cells supported efficient replication of SARS-CoV (PMID:14647384).